EC 2.7.1.1, hexokinase (SABIO-RK enzyme)
Other names: ATP:D-hexose 6-phosphotransferase; hexokinase type IV glucokinase; hexokinase D; hexokinase type IV; hexokinase (phosphorylating); ATP-dependent hexokinase; glucose ATP phosphotransferase
Class: Transferases > Transferring phosphorous-containing groups > Phosphotransferases with an alcohol group as acceptor

Reactions measured:
- ATP + alpha-D-Glucose <-> alpha-D-Glucose 6-phosphate + ADP
- ITP + D-Glucose <-> IDP + D-Glucose 6-phosphate
- dATP + D-Glucose <-> dADP + D-Glucose 6-phosphate
- ATP + D-Fructose <-> beta-D-Fructose 6-phosphate + ADP
- ATP + H2O <-> ADP + Phosphate
- ATP + D-Mannose <-> ADP + D-Mannose 6-phosphate
- ATP + D-Glucose <-> ADP + D-Glucose 6-phosphate
- ATP + D-Fructose <-> ADP + D-Fructose 6-phosphate
- ATP + N-Acetyl-D-glucosamine <-> ADP + N-Acetyl-D-glucosamine 6-phosphate
- ITP + D-Mannose <-> IDP + D-Mannose 6-phosphate
- dATP + D-Mannose <-> dADP + D-Mannose 6-phosphate
- ATP + D-Arabinose <-> ADP + D-Arabinose 5-phosphate
- ATP + beta-D-Glucose <-> ADP + beta-D-Glucose 6-phosphate
- ATP + D-Glucosamine <-> ADP + D-Glucosamine 6-phosphate
- ITP + D-Glucosamine <-> IDP + D-Glucosamine 6-phosphate
- dATP + D-Glucosamine <-> dADP + D-Glucosamine 6-phosphate
- ATP + D-Hexose <-> ADP + D-Hexose 6-phosphate
- ITP + D-Hexose <-> IDP + D-Hexose 6-phosphate
- dATP + D-Hexose <-> dADP + D-Hexose 6-phosphate
- ATP + Sorbitol <-> ADP + Sorbitol 6-phosphate
- ITP + Sorbitol <-> IDP + Sorbitol 6-phosphate
- dATP + Sorbitol <-> dADP + Sorbitol 6-phosphate
- ATP + D-Allose <-> ADP + D-Allose 6-phosphate
- ATP + beta-D-Fructose <-> beta-D-Fructose 6-phosphate + ADP
- ATP + 2-Deoxy-D-glucose <-> ADP + 2-Deoxy-D-glucose 6-phosphate
- ATP + 2-Deoxyglucose <-> ADP + 2-Deoxyglucose 6-phosphate
- ATP + Glucose <-> ADP + Glucose 6-phosphate
- ATP + 6-Aminoglucono-1,5-lactone <-> ADP + 6-Aminoglucose 1-phosphate
- ATP + Fructose <-> ADP + Fructose 6-phosphate
- ATP + 6-Aminoglucose <-> ADP + 6-Aminoglucose 6-phosphate
- GTP + D-Glucose <-> GDP + D-Glucose 6-phosphate
- ITP + D-Glucose <-> IDP + Glucose 6-phosphate
- ATP + D-Glucose <-> ADP + Glucose 6-phosphate
- ATP + 1-Deoxy-D-fructose <-> ADP + 1-Deoxy-D-fructose 6-phosphate
- ATP + D-Talose <-> ADP + D-Talose 6-phosphate
- ATP + 1,5-Anhydro-D-glucitol <-> ADP + 1,5-Anhydro-D-glucitol 6-phosphate
- ATP + D-Gulose <-> ADP + D-Gulose 6-phosphate
- ATP + beta-D-Arabinofuranose <-> ADP + D-Arabinose 5-phosphate
- ATP + 1,5-Anhydro-D-mannitol <-> ADP + 1,5-Anhydro-D-mannitol 6-phosphate
- ATP + 2,5-Anhydro-D-mannitol <-> ADP + 2,5-Anhydro-D-mannitol 6-phosphate
- ATP + 2,5-Anhydro-D-glucitol <-> ADP + 2,5-Anhydro-D-glucitol 6-phosphate
- ATP + 2,5-Anhydro-D-mannose <-> ADP + 2,5-Anhydro-D-mannose 6-phosphate
- ATP + D-Galactose <-> ADP + D-Galactose 6-phosphate
- UTP + D-Glucose <-> UDP + Glucose 6-phosphate
- CTP + D-Glucose <-> CDP + Glucose 6-phosphate
- CTP + D-Glucose <-> CDP + D-Glucose 6-phosphate
- UTP + D-Glucose <-> UDP + D-Glucose 6-phosphate
- ATP + D-Mannosamine <-> ADP + D-Mannosamine 6-phosphate
- D-Glucose + dTTP <-> D-Glucose 6-phosphate + TDP
- ATP + 2-Deoxy-2-fluoro-D-glucose <-> ADP + 2-Deoxy-2-fluoro-D-glucose 6-phosphate
- H2O + 2-Deoxy-D-glucose 6-phosphate <-> Phosphate + 2-Deoxy-D-glucose